Relations of Homo sapiens GINS2 in Comparative Toxicogenomics Database, through Pathway Commons
This database curates links between chemicals and genes. Its gene-to-gene pairs are inferred by rule, often only because both genes are linked to the same chemical, so the cited papers may not show a direct effect.

GINS2 has its expression controlled by INS [PMID 28628672]; PIK3CA [PMID 20453058]; PPARA [PMID 19710929].
GINS2 has its state changed by AQP7 [PMID 11972053, 32406909]; AQP9 [PMID 11972053, 19341753, 32406909]; AS3MT [PMID 28537708, 32406909]; CTSL [PMID 23968587, 32406909]; GSTO1 [PMID 16930657, 32406909]; PNP [PMID 12928150, 19248796, 32406909]; SLCO1B1 [PMID 16479312, 32406909].
GINS2 is affected by 17beta-estradiol [PMID 16474171, 19167446]; 2,3,7,8-tetrachlorodibenzodioxine [PMID 21802500]; 3-isobutyl-1-methyl-7H-xanthine [PMID 28628672]; 5-fluorouracil [PMID 16584549]; Arsenic [PMID 25304211]; Copper [PMID 20971185]; Dasatinib [PMID 20579391]; Enterolactone [PMID 19167446]; FR900359 [PMID 37730182]; N(alpha)-methyl-L-tryptophan [PMID 31054353]; Resveratrol [PMID 19167446]; aflatoxin B1 [PMID 20106945]; all-trans-retinoic acid [PMID 16249480, 18230668, 33167477]; antimycin A [PMID 33512557]; aristolochic acid A [PMID 33212167]; arsenite(3-) [PMID 32406909]; atrazine [PMID 22378314]; azathioprine [PMID 22623647]; benzo[a]pyrene [PMID 19770486, 20064835, 21632981, 21802500, 27901495, 32234424 and 1 more]; benzo[a]pyrene diol epoxide I [PMID 20382639]; bis(2-chloroethyl) sulfide [PMID 25102026]; bisphenol A [PMID 16474171, 21786754, 25181051, 28159858, 28628672, 29275510 and 3 more]; caffeine [PMID 35688186]; calcitriol [PMID 21592394]; cannabidiol [PMID 33244087].
GINS2 is affected by carbamazepine [PMID 25979313]; cisplatin [PMID 21858171, 27594783]; cobalt dichloride [PMID 19376846]; copper(II) sulfate [PMID 19549813]; coumarin [PMID 35688186]; coumestrol [PMID 19167446]; cyclosporin A [PMID 20106945, 21632981, 25562108]; deguelin [PMID 33512557]; dexamethasone [PMID 28628672]; dioxygen [PMID 26516004]; doxorubicin [PMID 29803840]; folic acid [PMID 24657277]; genistein [PMID 16474171]; indometacin [PMID 28628672]; ivermectin [PMID 32959892]; methotrexate [PMID 24657277]; methyl methanesulfonate [PMID 23649840]; methylmercury chloride [PMID 28001369]; nickel atom [PMID 25583101]; nickel sulfate [PMID 22714537]; niclosamide [PMID 36318118]; palbociclib [PMID 22869556]; paracetamol [PMID 22230336, 26690555]; phenethyl isothiocyanate [PMID 26678675]; phenobarbital [PMID 19159669].
GINS2 is affected by picoxystrobin [PMID 33512557]; pirinixic acid [PMID 19710929]; piroxicam [PMID 21858171]; polychlorobiphenyl [PMID 16474171]; propanal [PMID 26079696]; silicon dioxide [PMID 23806026]; sodium arsenite [PMID 28589171, 29301061, 34032870]; sunitinib [PMID 31533062]; tert-butyl hydroperoxide [PMID 15336504]; testosterone [PMID 21592394]; thapsigargin [PMID 22378314]; triclosan [PMID 30510588]; troglitazone [PMID 19140230]; tunicamycin [PMID 22378314]; urethane [PMID 28818685]; valproic acid [PMID 25979313]; zoledronic acid [PMID 24714768].
GINS2 is in a complex with G3BP1.